# Bersacapavir (USAN/INN)
KEGG drug D12126

Properties
  Formula: C16H14F4N4O3S
  Exact mass: 418.0723
  Mol weight: 418.37

Efficacy
  Antiviral, HVB capsid assembly modulator

Targets
  HBV capsid protein

Pathways of the targets
  Viral genome structure (ko03230)
  Hepatitis B (ko05161)

Classification
  Antimicrobials > Antivirals > Entry, fusion or uncoating inhibitor > HBV core protein inhibitor

Comment
  Treatment of hepatitis B virus (HBV) infection

Cross-references
  CAS: 1638266-40-6
  PubChem: 497620539
